Pathway: Aromatic compound metabolism
Organism: Rhodococcus jostii (strain RHA1)

Class: Aromatic compound metabolism

Member: Gamma-resorcylate decarboxylase, gene tsdA (RHA1_ro01859), UniProt Q0SFL6, EC 4.1.1.103
  2,6-dihydroxybenzoate + H(+) => resorcinol + CO2 [RHEA:49464] PMID:26319878
  Cofactors: Zn(2+)
  Function: Involved in the gamma-resorcylate (2,6-dihydroxybenzoate) catabolism (PubMed:26319878). Catalyzes the reversible decarboxylation of gamma-resorcylate to resorcinol (PubMed:26319878).
  Evidence for the pathway: curator inference
